Pathway for the metabolism of GlcNAc and proposed pathway for the degradation of ManNAc and NANA (sialic acid)
Convergent Pathways for Utilization of the Amino Sugars  N-Acetylglucosamine, N-Acetylmannosamine, and  N-Acetylneuraminic Acid by Escherichia coli. Jacqueline Plumbridge, et al. J Bacteriol. 1999 Jan;181(1):47-54. PMC103530, FIG. 1

Pathway for the metabolism of GlcNAc and proposed pathway for the degradation of ManNAc and NANA (sialic acid). GlcNAc is transported by both the manXYZ-encoded transporter and its own specific transporter, encoded by nagE, producing intracellular GlcNAc-6-P, which is degraded by the nagA- and nagB-encoded enzymes. The biosynthetic pathway producing UDP-GlcNAc for incorporation into cell wall components involves the glmS, glmM, and glmU gene products. ManNAc is taken up by the manXYZ transporter, producing intracellular ManNAc-6-P. NANA is taken up as the free sugar by a sugar-cation symporter encoded by nanT. Inside the cell, NANA is cleaved by the aldolase encoded by nanA to give ManNAc and pyruvate. The results of this study allow us to propose that intracellular ManNAc is phosphorylated to ManNAc-6-P, which is subsequently converted to GlcNAc-6-P, the substrate of the nagA-encoded deacetylase. Thus, the pathways for degradation of NANA, ManNAc, and GlcNAc converge at the level of GlcNAc-6-P.

Candidate Homo sapiens genes, from OCR of the figure and alias matching: NAGA
